A drug

## Properties
Formula: C18H20F4O3
Exact mass: 360.1349
Mol weight: 360.34

## Efficacy
Insecticide

## Targets
voltage-gated sodium channel

This drug is Metofluthrin (JAN).
KEGG drug D01988

## Comment
Pyrethroid (pyrethrin derivative)
Same as: C13487

## Cross-references
CAS: 240494-70-6
PubChem: 7849050
LigandBox: D01988
NIKKAJI: J1.801.629J
